Organism: Prochlorococcus marinus (strain SARG / CCMP1375 / SS120)

Member: Anhydro-N-acetylmuramic acid kinase, gene anmK (Pro_0100), UniProt Q7VEB3, EC 2.7.1.170
  1,6-anhydro-N-acetyl-beta-muramate + ATP + H2O = N-acetyl-D-muramate 6-phosphate + ADP + H(+) [RHEA:24952]
  Evidence for the pathway: by sequence model

Pathway: peptidoglycan recycling (cell wall biogenesis) in Prochlorococcus marinus (strain SARG / CCMP1375 / SS120).
